Curated chemical-gene interactions, Comparative Toxicogenomics Database
Organism: Caenorhabditis elegans

The compound results in decreased activity of protein:
- dat-1 (PMID 29069497)

Interactions in context:
- the compound inhibits the reaction [DAT-1 protein results in increased transport of Dopamine] (PMID 29069497)
- [the compound results in decreased activity of DAT-1 protein] which results in increased abundance of Dopamine (PMID 29069497)
- [[the compound results in decreased activity of DAT-1 protein] which results in increased abundance of Dopamine] which affects the susceptibility to 1-nonanol (PMID 29069497)

Compound: Bupropion (MeSH D016642)
